# 1-phosphatidyl-D-myo-inositol 2-acylhydrolase
KEGG reaction R03360

[Equation]
1-Phosphatidyl-D-myo-inositol + H2O <=> 1-Acylglycerophosphoinositol + Carboxylate

[Compounds]
- H2O (C00001, H2O)
- Carboxylate (C00060, CO2R)
- 1-Phosphatidyl-D-myo-inositol (C01194, C11H17O13PR2)
- 1-Acylglycerophosphoinositol (C03819, C10H18O12PR)

[Substrate-product pairs]
- 1-Phosphatidyl-D-myo-inositol / 1-Acylglycerophosphoinositol (RC00037)
- Carboxylate / 1-Phosphatidyl-D-myo-inositol (RC00094)

[Pathways]
- Glycerophospholipid metabolism (map00564)

[Enzymes]
- phosphatidylinositol deacylase (EC 3.1.1.52)

[Cross-references]
- RHEA: 18004
